# aminoglycoside response regulator (arr, PA2818)

Organism: Pseudomonas aeruginosa PAO1
Location: Cytoplasmic Membrane
General function: response to antibiotic, regulation of single-species biofilm formation
Specific function: 3',5'-cyclic-nucleotide phosphodiesterase activity